Pathway figure: One-carbon metabolism is required for the synthesis of purines, thymidylate (dTMP), and methionine
Paper: Nuclear Enrichment of Folate Cofactors and Methylenetetrahydrofolate Dehydrogenase 1 (MTHFD1) Protect de Novo Thymidylate Biosynthesis during Folate Deficiency. Martha S. Field, et al. J Biol Chem. 2014 Oct 24;289(43):29642-29650. PMC4207979, F1
Text mining of the figure suggests these Homo sapiens genes: MTHFD2, SHMT2, MTHFR, TYMS, DHFR, GNMT

Caption: One-carbon metabolism is required for the synthesis of purines, thymidylate (dTMP), and methionine. Mitochondrial-derived formate is a major source of 1C units and can enter the cytoplasm to function as a one-carbon unit for folate metabolism. The synthesis of dTMP occurs in the nucleus and mitochondria. At S phase, the enzymes of the thymidylate (dTMP) synthesis pathway undergo SUMO-dependent translocation to the nucleus. The remethylation of homocysteine to methionine by MTR requires vitamin B12. The one carbon is labeled in bold. The inset shows the thymidylate synthesis cycle, which involves the enzymes, SHMT1, SHMT2a, TYMS, and dihydrofolate reductase (DHFR). DHF, dihydrofolate; MTR, methionine synthase; GNMT, glycine N-methyltransferase; MTHFR, 5-methenylenetetrahydrofolate reductase.
